Guanine (cpd00207) in ModelSEED biochemistry

formula C5H5N5O, charge 0, mass 151.0; SMILES Nc1nc2nc[nH]c2c(=O)[nH]1; InChIKey UYTPUPDQBNUYGX-UHFFFAOYSA-N

Synonyms: 2-Amino-6-hydroxypurine; 2-amino-1,9-dihydro-6H-purin-6-one; 2-amino-6-oxopurine; G; GNN; Gua

KEGG C00242; MetaCyc GUANINE; ChEBI 16235; BiGG gua

Formed in:
- PPi + GMP <=> PRPP + Guanine (rxn00915, EC 2.4.2.22, 2.4.2.7)
- H2O + Guanosine <=> D-Ribose + Guanine (rxn01226, EC 3.2.2.1, 3.2.2.8)
- Phosphate + Deoxyguanosine <=> Guanine + deoxyribose-1-phosphate (rxn01446, EC 2.4.2.1, 2.4.2.4)
- Phosphate + Guanosine <=> Guanine + Ribose 1-phosphate (rxn01548, EC 2.4.2.1, 2.4.2.15)
- H+ [outside] + Guanine [outside] <=> H+ [inside] + Guanine [inside] (rxn05203)
- Base Q + tRNA guanine <=> Guanine + tRNA queuine (rxn06485, EC 2.4.2.29)
- Guanine [inside] <=> Guanine [outside] (rxn08682)
- Phosphate + Deoxyguanosine => Guanine + Ribose 1-phosphate (rxn11224)
- H2O + Guanosine => Guanine + beta-D-Ribofuranose (rxn15229, EC 3.2.2.1)
- H2O [inside] + ATP [inside] + Guanine [outside] => ADP [inside] + Phosphate [inside] + H+ [inside] + Guanine [inside] (rxn18678, EC 3.6.3.37)
- Phosphate + Deoxyguanosine <=> Guanine + DEOXY-RIBOSE-1P (rxn19455, EC 2.4.2.1)
- Base Q + Guanine34-in-tRNA-with-GUN-anticodon <=> Guanine + tRNAs-with-queuosine (rxn20660, EC 2.4.2.29)
- 7-Cyano-7-deazaguanine + Guanine15-in-tRNA-with-GUN-anticodon <=> Guanine + tRNA-PreQ0 (rxn22465, EC 2.4.2.-, 2.4.2.48)
- 7-Aminomethyl-7-carbaguanine + Guanine34-in-tRNA-with-GUN-anticodon <=> Guanine + tRNA-with-7-aminomethyl-7-deazaguanine (rxn25987, EC 2.4.2.29)
- H2O + Guanosine => Guanine + RIBOSE (rxn26067, EC 3.2.2.1)
- H2O + Guanosine => Guanine + Ribose (rxn30982)
- tRNA guanine + 7-Aminomethyl-7-carbaguanine <=> Guanine + tRNA 7-aminomethyl-7-carbaguanine (rxn40082)
- Base Q + 16S-rRNA-guanine-1207 <=> Guanine + tRNAs-Asp-with-queuosine (rxn42771, EC 2.4.2.29)
- H2O [inside] + ATP [inside] + Guanine [inside] => ADP [inside] + Phosphate [inside] + H+ [inside] + Guanine [outside] (rxn45047, EC 7.6.2.e)
- 7-Aminomethyl-7-carbaguanine + 16S-rRNA-guanine-1207 <=> Guanine + tRNA-with-7-aminomethyl-7-deazaguanine (rxn47896)
- Base Q + guanosine(34) in tRNA <=> Guanine + queuosine(34) in tRNA (rxn49081)
- 7-Aminomethyl-7-carbaguanine + guanosine(34) in tRNA <=> Guanine + 7-aminomethyl-7-carbaguanosine(34) in tRNA (rxn49596)
- 7-Cyano-7-deazaguanine + guanosine(15) in tRNA <=> Guanine + 7-cyano-7-carbaguanosine(15) in tRNA (rxn51668)
- H2O + GMP <=> ribose-5-phosphate + Guanine (rxn53352)
- H2O + dGMP => Guanine + deoxyribose-5-phosphate (rxn54353)
- HYXN + Deoxyguanosine <=> Guanine + Deoxyinosine (rxn58827)
- H2O + Deoxyguanosine <=> Guanine + Thyminose (rxn59818)
Consumed in:
- H2O + H+ + Guanine <=> NH3 + XAN (rxn01225, EC 3.5.4.3)
- Guanine => NH3 + XAN (rxn30692)
- Guanine + Inosine <=> HYXN + Guanosine (rxn57065)